4-Hydroxypyridine: biotransformation pathway (enviPath, EAWAG-BBD)

4-Hydroxypyridine is an aromatic N-heterocycle, a significant class of industrial pollutants. 4-Hydroxypyridine and its derivatives inhibit photosystem II in plants (M. Soskic and A. Sabljic (1995) Pesticide Science (Croatia), 45(2), 133-41). 4-Hydroxypyridine is hazardous since it can irritate eyes, skin, lung, and gastrointestinal tract (MSDS for 4-Hydroxypyridine). Microbial utilization of hydroxypyridines is initiated by the hydroxylation of the aromatic structure, yielding di- and trihydroxylated intermediates of the ring (Watson et al., 1974a), followed by ring fission with the ultimate products being pyruvate, formate, and ammonia. Bacteria that degrade hydroxypyridine isomers are uncommon. Achromobacter sp. IN13 and Achromobacter sp. can hydroxylate 2-Hydroxypyridine and 3-Hydroxypyridine to the 2,3-diol (Houghton & Cain, 1972). As shown here, Agrobacterium sp. 35S hydroxylates 4-Hydroxypyridine to form 3,4-Dihydroxypyridine, which undergoes meta cleavage (Watson et al., 1974b).